MNXR135409: protein arginine N-methyltransferase family protein

Reaction: Methylcobalamin + phosphonoacetaldehyde = (S)-2-hydroxypropylphosphonate + Vitamin B12
Not balanced or not checked.
Compounds:
- Methylcobalamin (MNXM727391; seedM:cpd12878), C63H90CoN13O14P, charge -1, SMILES CC1=C(C)C=C2C(=C1)N1C=[N+]2[C@H]2O[C@H](CO)[C@@H](OP(=O)([O-])O[C@H](C)CNC(=O)CC[C@@]3(C)C4=C(C)C5=[N+]6C(=CC7=C(CCC(N)=O)[C@](C)(CC(N)=O)C8=C(C)C9=[N+]%10[C@@](C)([C@@H]([C@@H]3CC(N)=O)N4[Co-3]16%10(C)N78)[C@@](C)(CC(N)=O)[C@@H]9CCC(N)=O)C(C)(C)[C@@H]5CCC(N)=O)[C@H]2O
- phosphonoacetaldehyde (MNXM803; chebi:58383), C2H4O4P, charge -1, SMILES O=CCP(=O)([O-])O
- (S)-2-hydroxypropylphosphonate (MNXM732953; chebi:62246), C3H8O4P, charge -1, SMILES C[C@H](O)CP(=O)([O-])O
- Vitamin B12 (MNXM736797; seedM:cpd03424), C62H90CoN13O14P*, charge 2, SMILES [*][Co+]N1/C2=C(/C)C3=[NH+]/C(=C\C4=[NH+]/C(=C(/C)C5=N[C@@](C)(C1[C@H](CC(N)=O)[C@@]2(C)CCC(=O)NC[C@@H](C)OP(=O)([O-])O[C@H]1[C@@H](O)[C@@H](N2C=NC6=CC(C)=C(C)C=C62)O[C@@H]1CO)[C@@](C)(CC(N)=O)[C@@H]5CCC(N)=O)[C@@](C)(CC(N)=O)[C@@H]4CCC(N)=O)C(C)(C)[C@@H]3CCC(N)=O
EC numbers: 2.1.1.-

The same reaction in each source database:
- ModelSEED rxn06884 (protein arginine N-methyltransferase family protein; R_R05201_c): Vitamin B12 + 2-Hydroxypropylphosphonate = 3 H+ + Phosphonoacetaldehyde + Methylcobalamin
